MNXR147507: Phosphatidylethanolamine 2-acylhydrolase

Reaction: phosphatidylethanolamine + H2O = L-2-Lysophosphatidylethanolamine + Carboxylic acid
Not balanced or not checked.
Compounds:
- phosphatidylethanolamine (MNXM115; chebi:16038), C7H12NO8P*2, charge 0, SMILES [*]C(=O)OCC(COP(=O)(O)OCCN)OC([*])=O
- H2O (WATER; mnx:WATER), H2O, charge 0, SMILES [H]O[H]
- L-2-Lysophosphatidylethanolamine (MNXM728376; seedM:cpd12547), C6H13NO7P*, charge 0, SMILES [*]C(=O)OC[C@@H](O)COP(=O)([O-])OCC[NH3+]
- Carboxylic acid (MNXM739620; seedM:cpd00049), CHO2*, charge 0, SMILES [*]C(=O)O[H]
EC numbers: 3.1.1.4 (phospholipase A2)

The same reaction in each source database:
- ModelSEED rxn06088 (Phosphatidylethanolamine 2-acylhydrolase; R02053): H2O + Phosphatidylethanolamine = Carboxylic acid + H+ + L-2-Lysophosphatidylethanolamine
